Transport systems of one family in the Transporter Classification Database ().

Baseplate structural protein complex (GP5 is a lysozyme showing limited similarity to ComA of Neisseria species (3.A.11.2.1)) plus Gp18 tail sheath protein of phage T4. Gp5 (575 aas), the baseplate hub subunit, contains (1) an N-terminal GP5_OB domain, (2) a central lysozyme domain, and (3) a C-terminal domain of ~200 aas with repeat units that resemble BigA (1.B.12.5.5; residues 400-600) and ComA (3.A.11.2.1; residues 400-600). Twenty proteins comprise the entire tail complex of T4. See Rossmann et al. 2004 and Leiman et al. 2010) for tabulation of the properties and evidence concerning the functions of these constituents. gp27 and gp29 may comprise the transmembrane channel (Hu et al. 2015). The tail complex of T4 resembles the type VI protein secretion systems (TC# 3.A.23) of enteric bacteria (Shneider et al. 2013).
  Example: Tail complex of E. coli phage T4 GP27 (P17172) GP5 (P16009) GP18 (P13332) GP19 (P13333) GP11 (P10929) GP10 (P10928) GP7 (P19061) GP8 (P19062) GP6 (P19060) GP53 (P16011) GP25 (P09425) GP29 (P13337) GP9 (P10927) GP12 (P10930) GP48 (P13339) GP54 (P13341) GP3 (P13331) GP15 (P11112) GP26 (P13335) GP28 (P13336) [Phage]
  Substrates: deoxyribonucleic acid
  Proteins: 5 (P16009) - Pre-baseplate central spike protein Gp5 - Enterobacteria phage T4 (Bacteriophage T4) - Virion; 27 (P17172) - Baseplate central spike complex protein gp27 - Enterobacteria phage T4 (Bacteriophage T4); 18 (P13332) - Tail sheath protein - Enterobacteria phage T4 (Bacteriophage T4) - Virion; 19 (P13333) - Tail tube protein gp19 - Enterobacteria phage T4 (Bacteriophage T4); 11 (P10929) - Baseplate wedge protein gp11 - Enterobacteria phage T4 (Bacteriophage T4); 10 (P10928) - Baseplate wedge protein gp10 - Enterobacteria phage T4 (Bacteriophage T4); 7 (P19061) - Baseplate wedge protein gp7 - Enterobacteria phage T4 (Bacteriophage T4) - 1 TMS; 8 (P19062) - Baseplate wedge protein gp8 - Enterobacteria phage T4 (Bacteriophage T4); 6 (P19060) - Baseplate wedge protein gp6 - Enterobacteria phage T4 (Bacteriophage T4); 53 (P16011) - Baseplate wedge protein gp53 - Enterobacteria phage T4 (Bacteriophage T4); 25 (P09425) - Baseplate wedge protein gp25 - Enterobacteria phage T4 (Bacteriophage T4); 29 (P13337) - Tape measure protein - Enterobacteria phage T4 (Bacteriophage T4) - 2 TMS; 9 (P10927) - Baseplate protein gp9 - Enterobacteria phage T4 (Bacteriophage T4); 12 (P10930) - Short tail fiber protein gp12 - Enterobacteria phage T4 (Bacteriophage T4); 48 (P13339) - Baseplate tail-tube junction protein gp48 - Enterobacteria phage T4 (Bacteriophage T4); 54 (P13341) - Baseplate tail-tube junction protein gp54 - Enterobacteria phage T4 (Bacteriophage T4); 3 (P13331) - Tail tube terminator protein - Enterobacteria phage T4 (Bacteriophage T4); 15 (P11112) - Tail completion protein gp15 - Enterobacteria phage T4 (Bacteriophage T4); 26 (P13335) - Baseplate hub assembly protein gp26 - Enterobacteria phage T4 (Bacteriophage T4); 28 (P13336) - Baseplate hub assembly protein gp28 - Enterobacteria phage T4 (Bacteriophage T4) - 1 TMS
  Structures: 1K28, 1PDJ, 1WTH, 2Z6B, 1PDL, 4HRZ, 1PDP, 1QEX, 1S2E, 1TJA, 1ZKU, 2FKK, 2FL8, 2FL9, 1EL6, 1PDF, 1H6W, 1OCY, 1PDI, 3J2M, 3J2N, 4HUD, 4HUH, 3FO8, 3FOA, 3FOH, 3FOI, 3A1M, 4JIV, 4JIW, 4JJ2, 4KU0, 4OSD, 3H2T, 3H3W, 3H3Y, 1N7Z, 1N80, 1N8B, 1PDM, 5IV5, 5IV7, 5IW9, 5HX2, 5W5F, 6P1Z, 6P20, 6P22, 6P2A
  PMIDs: 2349100, 12626685, 2763463, 2488704, 2740234, 2964531, 2963141, 19229296

Protein: XPN52166.1

Together, these records describe The Gp27/5 T4-baseplate (T4-BP) Family (TC 1.K.1).